Therapeutic window for cancer cells in the presence of an OXPHOS inhibitor
Targeting Mitochondria for Treatment of Chemoresistant Ovarian Cancer. Edith Emmings, et al. Int J Mol Sci. 2019 Jan;20(1):229. PMC6337358, F2

Therapeutic window for cancer cells in the presence of an OXPHOS inhibitor. (Top) Normal body cells have moderate ATP demand and adequate levels of oxygen and glucose. Thus, they survive in presence of OXPHOS inhibitors by upregulating glycolysis to meet their ATP demands. Middle panel. Highly proliferating cancer cells have extraordinarily high ATP demand and adequate levels of oxygen and glucose. Despite glycolytic pathway upregulation, OXPHOS inhibition causes cancer cells not to be able to meet their ATP demand and die. (Bottom) Quiescent cancer cells have low ATP demand but live in a highly compromised microenvironments characterized by low glucose and hypoxia. For these cells, inhibition of OXPHOS is lethal as there is not sufficient glucose to compensate for the loss of ATP production. Thicker arrows indicate relatively greater activity. Bold text indicates a relatively higher abundance of the item.
